# gerR regulon

Organism: Bacillus subtilis 168
Source: CoryneRegNet 7

Targets (6):
Operon starting at BSU_19780
  - cgeA (BSU_19780), spore outermost layer component: experimental (DBTBS), PMID 15621419
- cotG (BSU_36070), spore morphogenetic protein: experimental (DBTBS), PMID 15621419
Operon starting at BSU_11750
  - cotY (BSU_11750), outer spore coat protein (crust layer, insoluble fraction): experimental (DBTBS), PMID 15621419
- spoIIM (BSU_23530), autolysin component for dissolution of the septal cell wall (stage II sporulation): experimental (DBTBS), PMID 15383836
Operon starting at BSU_24440
  - yqhV (BSU_24440), hypothetical protein: experimental (DBTBS), PMID 15383836
Operon starting at BSU_25530
  - spoIIP (BSU_25530), spore autolysin (stage II sporulation): experimental (DBTBS), PMID 15383836

Regulator gene: BSU_15090, DNA-binding regulator
